Kinetic measurements of one enzymatic reaction
Mus musculus: With NAD(+) or NADP(+) as acceptor (EC 1.1.1), Akr1c21 (Q91WR5). Source: Mouse liver dihydrodiol dehydrogenases. Identity of the predominant and a minor form with 17 beta-hydroxysteroid dehydrogenase and aldehyde reductase (PMID 3276326).
  - forward direction; tissue liver; pH 6, 25 °C; Km(Estrone 3-sulfate) 9e-06 M, Vmax 6e-06 mol s^-1 g^-1, concentration(NADPH) 8e-05 M

Reaction: H+ + NADPH + Estrone 3-sulfate <-> Unknown + NADP+ (SABIO-RK)